Relations of Homo sapiens RPS28P4 in Comparative Toxicogenomics Database, through Pathway Commons

RPS28P4 is affected by chloropicrin [PMID 26352163].